Feist2014 - Geobacter metallireducens GS-15 metabolism (BioModels MODEL2204190002): Folate Metabolism
Organism: Geobacter metallireducens
2 reactions and 4 genes.

1. dihydroneopterin aldolase reversible (DHNPA2r), EC 4.1.2.25
   Dihydroneopterin <=> 6-hydroxymethyl dihydropterin + Glycolaldehyde  (cytosol)
   Genes: Gmet_0497

2. glycine-cleavage complex (GCCa), EC 1.4.4.2
   Glycine + H+ + Lipoylprotein => S-Aminomethyldihydrolipoylprotein + CO2  (cytosol)
   Genes: Gmet_3154 and (Gmet_3152 and Gmet_3153)